SEED subsystem: Acetoin, butanediol metabolism

I. Synthesis of acetoin and butanediol (acetoin, butanediol fermentation)

In some bacteria, pyruvate can be channeled via alpha-acetolactate and acetoin into the neutral compound 2,3-butanediol, the production of which is induced when oxygen is limited and the pH is lowered. The metabolic function of the 2,3-butanediol pathway is believed to be that of preventing intracellular acidification by changing the metabolism from acid production to the formation of neutral compounds. In addition to controlling the pH, the butanediol pathway participates in the regulation of the NADH-NAD ratio. Large amounts of NAD are regenerated from NADH during glucose degradation, as acetoin is reduced to 2,3-butanediol. After glucose exhaustion, when NADH is not formed, this reaction is reversed, and extracellular 2,3-butanediol acts as a reservoir of reducing equivalents. Three enzymes are involved in the 2,3-butanediol pathway:
Acetolactate synthase, catabolic (EC 2.2.1.6) catalyses formation of acetolactate from pyruvate. Acetolactate is decarboxylated by Alpha-acetolactate decarboxylase (ALDC) into acetoin, which in turn is reduced in a reversible reaction into 2,3- butanediol by 2,3-butanediol dehydrogenase (BDH). In some species this enzyme is also involved in irreversible reduction of diacetyl to acetoin [acetoin (diacetyl) reductase].
Diacetyl, a side product of this pathway, is produced nonenzymatically by oxidative decarboxylation of a-acetolactate (Boumerdassi et al., 1996). Diacetyl has a strong, buttery flavor and yellow color and is essential at low concentrations in many dairy products, such as butter, butter- milk, and fresh cheeses. It is also considered to be the most important off-flavor in the brewing process and in the wine industry (Hugenholtz et al., 2000).

Note: In addition to catabolic Acetolactate synthase (ALS_c), anabolic Acetolactate synthase, involved in the valine-leucine and isoleucine pathways (see SS: Branched-Chain Amino Acid Biosynthesis) has been included in this SS as an auxiliary role (to help disambiguate different types of Acetolactate synthases). In addition, other TPP –dependent enzymes paralogous to ALS have been included – for the same reason (they are grouped into Subset “Auxilary roles” together with several hypothetical genes they often co-localize with).

II. Acetoin, butanediol utilization

Acetoin can be (re)utilized during stationary phase when other carbon sources have been depleted by many bacterial species. The key reaction of the fermentative breakdown of acetoin (3-hydroxy-2-butanone) is the thiamine PPi (TPP)-, coenzyme A-, and NAD-dependent cleavage of acetoin into acetaldehyde and acetyl coenzyme A, which is catalysed by the acetoin dehydrogenase (AcDH) enzyme system (Huang et al., 1999). In addition to the structural genes of the acetoin dehydrogenase (acoABCL), acoX (encoding a protein of unknown function), and acoR (encoding a putative regulatory protein) are often localized in the same cluster. Utilization of 2,3-butanediol requires in addition 2,3-butanediol dehydrogenase, which feeds the substrate to the acetoin dehydrogenase enzyme system. Existence of enzymes other then AcDH utilizing acetoin can be predicted in yeast (see “Open Problems” below)

III. Stereo-specificity of 2,3-butanediol dehydrogenase

Stereo-specificity of 2,3-butanediol dehydrogenase is an industrially important issue. The levoisomer of 2,3-butanediol is particularly sought after as an antifreeze agent due to its low freezing point. The compound can also be applied to the production of butadiene and liquid fuel (Voloch et al., 1984). It is a rather complex issue, however, and almost impossible to assert based on protein sequence alone.
All three stereoisomers of 2,3- butanediol can be produced by various microorganisms (Klebsiella pneumoniae, Bacillus subtilis, Serratia marcescens, Aeromonas hydrophila, Enterobacter aerogenes, K. terrigena, ets.). Depending on the microorganism and the conditions of grown, the ratio of 2,3-butanediol (2,3-BD) stereoisomers can vary dramatically. It is believed, that (R)-acetoine is largely produced from pyruvate via alpha-acetolactate synthase and acetolactate decarboxylase pathway (L-acetoin production is rare and can be catalyzed, for example, by acetoin racemase postulated to exist in some organisms – role NOT associated with any sequence yet). Taylor and Juni (1960) proposed a model for the formation of all 2,3-BD stereoisomers based on the existence of only three enzymes: an acetoin racemase, L(+)-BD dehydrogenase and D(-)-BD dehydrogenase. In this model dehydrogenases are considered to be non-specific with respect to acetoin stereoisomers. That is, they would accept either acetoin isomer as substrate, but the reaction product would still be dependent on the acetoin isomer reduced. For example, the L-( +)-dehydrogenase would reduce L-(+)-acetoin to L- (+)-2,3-BD and D-( -)-acetoin to meso-2,3-BD. This assumption seems to be correct for some 2,3-BDHs studied so far (e.g. yeast BDH recognizes both R-acetoin and S-acetoin, yielding R-carbon in both cases (Gonzales et al., 2000)) but does NOT hold for others (e.g. Klebsiella pneumoniae BDH seems to recognize only R-acetoin (Ui et all., 1999), yielding R-alcohol)
The ability of the same enzyme to catalyze the reverse reaction of 2,3–butanediol oxidation to acetoin adds to the complexity. Although the stereo-specificity for the R- and/or S-carbon holds, substrate preference (meso-BD vs R,R-2,3-BD) can differ, affecting the resultant product mix (Voloch et al., 1984).
In this SS an attempt was made to project stereo-specificity from well studied 2,3-BDHs (only three available) to all sequenced orthologs based on phylogenetic trees. Understandably, mistakes are unavoidable and actual stereospecificity of individual enzymes can differ! Assertions here have been based on the experimentally established stereo-specificity of the following enzymes:

1. Saccharomyces cerevisiae YAL060W gene product (Gonzales et al., 2000): 2,3-butanediol dehydrogenase, R-alcohol forming, (R)- and (S)-acetoin-specific (EC 1.1.1.4)

2. Klebsiella pneumoniae IAM 1063 enzyme (Ui, et al., 1998, 1999, 2004): 2,3-butanediol dehydrogenase, S-alcohol forming, (R)-acetoin-specific (EC 1.1.1.4)

3. Brevibacterium saccharolyticum (Ui, et al., 2004): 2,3-butanediol dehydrogenase, S-alcohol forming, (S)-acetoin-specific (EC 1.1.1.76)